Source: MetaCyc pathway diagram

Processes:
1. O2 + a reduced [NADPH-hemoprotein reductase] + val => H2O + N-hydroxy-L-valine + an oxidized [NADPH-hemoprotein reductase] + H+
2. N-hydroxy-L-valine + O2 + a reduced [NADPH-hemoprotein reductase] => an oxidized [NADPH-hemoprotein reductase] + H2O + N,N-dihydroxy-L-valine
3. N,N-dihydroxy-L-valine + H+ => H2O + (E)-2-methylpropanal-oxime + CO2
4. (E)-2-methylpropanal-oxime => (Z)-2-methylpropanal-oxime
5. (Z)-2-methylpropanal-oxime => 2-methylpropanenitrile + H2O
6. 2-methylpropanenitrile + a reduced [NADPH-hemoprotein reductase] + O2 => an oxidized [NADPH-hemoprotein reductase] + H2O + 2-hydroxy-2-methylpropanenitrile
7. UDP-α-D-glucose + 2-hydroxy-2-methylpropanenitrile => UDP + linamarin + H+
   catalysed by: UDP-glucose:acetone cyanohydrin β-glucosyltransferase (inhibited by Mn2+)

The pathway described above is: linamarin biosynthesis

Identifier: PWY-3022
